MNXR177192: eicosatetraenoate delta5 desaturase

Reaction: a reduced two electron carrier (MNXM36) + O2 (MNXM735438) + all-cis-8,11,14,17-icosatetraenoic acid (MNXM8573) = (5Z,8Z,11Z,14Z,17Z)-eicosapentaenoate (MNXM727959) + Acceptor (MNXM8975) + 2 H2O (WATER)
Not balanced or not checked.
Compounds:
- a reduced two electron carrier (MNXM36; metacycM:Donor-H2), H4*, charge 0, SMILES [H][*]([H])([H])[H]
- O2 (MNXM735438; chebi:15379), O2, charge 0, SMILES O=O
- all-cis-8,11,14,17-icosatetraenoic acid (MNXM8573; chebi:71488), C20H32O2, charge 0, SMILES CC/C=C\C/C=C\C/C=C\C/C=C\CCCCCCC(=O)O
- (5Z,8Z,11Z,14Z,17Z)-eicosapentaenoate (MNXM727959; chebi:58562), C20H29O2, charge -1, SMILES CC/C=C\C/C=C\C/C=C\C/C=C\C/C=C\CCCC(=O)[O-]
- Acceptor (MNXM8975; keggC:C00028)
- H2O (WATER; mnx:WATER), H2O, charge 0, SMILES [H]O[H]
EC numbers: 1.14.19.-

The same reaction in each source database:
- ModelSEED rxn24842 (eicosatetraenoate delta5 desaturase; RXN-8350.c): O2 + eicosatetraenoate + Donor-H2 = 2 H2O + Eicosapentaenoic acid + Acceptor
- ModelSEED rxn24843 (eicosatetraenoate delta5 desaturase; RXN-8350.v): O2 + eicosatetraenoate + Donor-H2 = 2 H2O + Eicosapentaenoic acid + Acceptor
